Nodes and tracks of the cholinergic anti-inflammatory pathway
Nicotinic Acetylcholine Receptor Dysfunction in Addiction and in Some Neurodegenerative and Neuropsychiatric Diseases. Ana Sofía Vallés, et al. Cells. 2023 Aug;12(16). PMC10453526, F2

Schematic diagram of nodes and tracks of the cholinergic anti-inflammatory pathway. The connection between the vagus and the splenic nerve via the celiac ganglion promotes noradrenaline release (blue circles) and activation of splenic T-cells. T-cells release acetylcholine (ACh) that can bind to α7 nAChR on immune cells such as macrophages, inhibiting the release of pro-inflammatory cytokines. Activation of α7 nAChR inhibits the nuclear factor kappa-light-chain-enhancer of activated B cell (NFkB) translocation to the cell nucleus and activation of a Janus kinase 2 (JAK2)–signal transducer and activator of transcription 3 (STAT3)-mediated signaling pathway. In parallel, activation of α7 nAChRs may up-regulate the expression of interleukin-1 receptor-associated kinase M (IRAK-M), which can negatively regulate innate Toll-like receptor (TLR)-mediated immune responses, contributing to cholinergic anti-inflammatory effects

Automatic matches of the figure's words to Homo sapiens gene names (unchecked): STAT3, IL18, TNF
